Organism: Homo sapiens

Regulation collected from pathway and interaction resources:
FOXP3 (Forkhead box protein P3) regulates transcription of [this gene product] [HTRIdb; PMID 20554955]

Intercellular roles and location: intracellular

Target: ERICH6
Identifier: Q7L0X2
Protein name: Glutamate-rich protein 6